Coenzyme A biosynthesis in Corynebacterium glutamicum (strain R)

Class: Cofactor biosynthesis

Sub-pathway: CoA from (R)-pantothenate
Step 1 of 5: Pantothenate kinase, gene coaA (cgR_1086), UniProt A4QCW5, EC 2.7.1.33
  (R)-pantothenate + ATP = (R)-4'-phosphopantothenate + ADP + H(+) [RHEA:16373]
  Location: Cytoplasm
  Evidence for the pathway: by sequence model
Step 4 of 5: Phosphopantetheine adenylyltransferase, gene coaD (cgR_1403), UniProt A4QDU2, EC 2.7.7.3
  (R)-4'-phosphopantetheine + ATP + H(+) = 3'-dephospho-CoA + diphosphate [RHEA:19801]
  Cofactors: Mg(2+)
  Location: Cytoplasm
  Evidence for the pathway: by sequence model
